Ligand: difelikefalin
Type: peptide, approved drug

Targets:
1. κ receptor [OPRK1] (agonist, selective; pEC50 9.8; human)
2. κ receptor [Oprk1] (agonist, selective; pEC50 10.3; mouse)